Curated chemical-gene interactions, Comparative Toxicogenomics Database
Organism: Homo sapiens

Effects on cell and tissue processes:
- [sodium arsenite affects lipid metabolic process] which results in decreased abundance of the compound, in Hep G2 Cells (PMID 38734222)
- [Zoledronic Acid results in decreased regulation of fatty acid metabolic process] which results in increased abundance of the compound, in Kidney Tubules, Proximal, Epithelial Cells, Cell Line (PMID 28871336)

Compound: myristoylcarnitine (MeSH C538774)
